Relations of Homo sapiens GMDS-DT in Comparative Toxicogenomics Database, through Pathway Commons

GMDS-DT is affected by Aflatoxin B2 alpha [PMID 30157460]; aflatoxin B1 [PMID 30157460]; benzo[a]pyrene [PMID 30157460]; benzo[e]pyrene [PMID 30157460]; methapyrilene [PMID 30157460]; sodium arsenite [PMID 34032870]; vorinostat [PMID 26272509].